A compound

Properties:
Formula: C15H12O4
Exact mass: 256.0736
Mol weight: 256.25

Reactions:
(R)-Dihydrodaidzein <=> this compound (R13055, EC 5.1.-.-)
this compound + NADPH + H+ <=> (3S,4R)-Tetrahydrodaidzein + NADP+ (R13056, EC 1.1.1.-)

Pathways:
Degradation of flavonoids (map00946)
Metabolic pathways (map01100)

Modules:
Equol biosynthesis, daidzein => equol (M00966)

The compound described above: (S)-Dihydrodaidzein
KEGG compound C22557

Cross-references:
PubChem: 497619916
